Pathway figure: Denitrification pathway
Paper: Modeling the Differences in Biochemical Capabilities of Pseudomonas Species by Flux Balance Analysis: How Good Are Genome-Scale Metabolic Networks at Predicting the Differences?. Parizad Babaei, et al. ScientificWorldJournal. 2014;2014:416289. PMC3953581, F4

Caption: Denitrification pathway. Metabolites like water, proton, ferricytochrome c, ubiquinol, and ubiquinone are excluded for clarity. Dashed line shows the system boundary.
